Polypeptide chain elongation in Photorhabdus laumondii subsp. laumondii (strain DSM 15139 / CIP 105565 / TT01) (Photorhabdus luminescens subsp. laumondii)

Class: Protein biosynthesis

Member: Elongation factor P, gene efp (plu4130), UniProt Q7MZX9
  Location: Cytoplasm
  Function: Involved in peptide bond synthesis. Alleviates ribosome stalling that occurs when 3 or more consecutive Pro residues or the sequence PPG is present in a protein, possibly by augmenting the peptidyl transferase activity of the ribosome. Modification of Lys-34 is required for alleviation.
  Evidence for the pathway: by sequence model
Member: Elongation factor protein EfpL, gene efpL (plu2861), UniProt Q7N360
  Location: Cytoplasm
  Function: Involved in peptide bond synthesis. Alleviates ribosome stalling at di-proline-containing sequences; in rare cases stalled nascent peptides lacking di-Pro can also be rescued.
  Evidence for the pathway: by sequence model
